# UGT1A4
Type: protein
Organism: Homo sapiens
Identifier: P22310
Protein name: UDP-glucuronosyltransferase 1A4

Curated causal relations that act on it:
- ESR1 (Estrogen receptor) increases the expression of UGT1A4 by transcriptional regulation (indirect).
  Evidence (PMID 19546240; Homo sapiens, Hep-G2 cell): our data indicate that up-regulation of UGT1A4 expression by E(2) is mediated by both ER alpha and Sp1 and is a potential mechanism contributing to the enhanced elimination of lamotrigine in pregnancy.
- SP1 (Transcription factor Sp1) increases the expression of UGT1A4 by transcriptional regulation (indirect).
  Evidence (PMID 19546240; Homo sapiens, Hep-G2 cell): our data indicate that up-regulation of UGT1A4 expression by E(2) is mediated by both ER alpha and Sp1 and is a potential mechanism contributing to the enhanced elimination of lamotrigine in pregnancy.